hypothetical protein (PA0193)

Organism: Pseudomonas aeruginosa PAO1
Location: Cytoplasmic
General function: oxidation-reduction process
Specific function: oxidoreductase activity